The AIM2 inflammasome

Organism: Homo sapiens
Source: Reactome R-HSA-844615

AIM2 is a member of the PYHIN or HIN200 family. It has a C-terminal HIN domain which can bind double-stranded DNA (dsDNA) and a PYD domain that can bind ASC via a PYD-PYD interaction. In cells expressing procaspase-1, The interaction of AIM2 with ASC leads to recruitment of procaspase-1 forming the ASC pyroptosome which induces pyroptotic cell death by generating active caspase-1. Data from AIM2 deficient mice indicates that the AIM2 inflammasome is a nonredundant sensor for dsDNA that regulates the caspase-1-dependent maturation of IL-1beta and IL-18 (Rathinam et al. 2010, Hornung & Latz, 2009).
Evidence (PubMed): 20351692, 20303873, 20098460

Parent pathway: Inflammasomes

Steps in order:

Step 1. AIM2 binds dsDNA
Inputs: AIM2 + dsDNA
Outputs: dsDNA:AIM2
Compartment: cytosol
AIM2 binds to cytosolic dsDNA via its C-terminal HIN domain. The source of the dsDNA can be can be viral, bacterial or derived from the host (Hornung et al. 2009, Muruve et al. 2008). Multiple AIM2 molecules may bind the same dsDNA (Fernandes-Alnemri et al. 2008).
Where:
  dsDNA = deoxyribonucleic acid
  dsDNA:AIM2 = complex of AIM2, dsDNA
Evidence (PubMed): 19158679, 19158676, 18288107, 19158675
Next: step 2

Step 2. AIM2 oligomerizes
Inputs: dsDNA:AIM2
Outputs: dsDNA:AIM2 oligomer
Compartment: cytosol
AIM2 oligomerizes, forming AIM2 clusters that are able to interact with ASC (Fernandes-Alnemri et al. 2009, Hornung et al. 2009). The extent of oligomerization required is unknown.
Evidence (PubMed): 19158676, 19158675
Next: step 3

Step 3. dsDNA:AIM2 clusters bind ASC
Inputs: PYCARD + dsDNA:AIM2 oligomer
Outputs: dsDNA:AIM2 oligomer:ASC
Compartment: cytosol
dsDNA:AIM2 clusters bind ASC via a PYD-PYD interaction.
Where:
  dsDNA:AIM2 oligomer:ASC = complex of PYCARD, dsDNA:AIM2 oligomer
Next: step 4

Step 4. dsDNA:AIM2:ASC cluster binds procaspase-1
Inputs: dsDNA:AIM2 oligomer:ASC + CASP1(1-404)
Outputs: dsDNA:AIM2 oligomer:ASC:Procaspase-1
Compartment: cytosol
The ASC CARD domain recruits procaspase-1 leading to autoactivation, generating caspase-1.
Where:
  dsDNA:AIM2 oligomer:ASC:Procaspase-1 = complex of dsDNA:AIM2 oligomer:ASC, CASP1(1-404)
Leads on, in another pathway, to: CTSG cleaves CASP1(1-404) (in Purinergic signaling in leishmaniasis infection)

Members (3): AIM2, CASP1, PYCARD